Pathway figure: Examples of the condition specific associations between metabolites and transcripts (A–C)
Paper: Metabolomic and transcriptomic stress response of Escherichia coli. Szymon Jozefczuk, et al. Mol Syst Biol. 2010;6:364-364. PMC2890322, Figure 7

Caption: Examples of the condition specific associations between metabolites and transcripts (A–C). Canonical correlation analysis (CCA) reveals condition-dependent association between response dynamics on the transcript and metabolite level: comparison of metabolite–transcript associations of central metabolism between control growth, heat stress, and stationary phase. Metabolites and genes displaying a close association in the CCA were extracted (; ) and projected on a schematic representation of the TCA cycle, glycolytic pathway, and p.p.p. Dotted lines indicate optional anaerobic pathways. Measured metabolites are indicated in bold. Biosynthetic genes are circled and regulatory genes are displayed in diamond shape. Transcripts and metabolites showing a close association in the CCA are indicated by the same color. With respect to heat stress, a selected part of the associations are shown.
